coenzyme A biosynthesis

Organism: Homo sapiens
Source: HumanCyc (Pathway Commons 12) COA-PWY

Steps in order:

(1) D-4'-phosphopantothenate + L-cysteine + CTP → R-4'-phosphopantothenoyl-L-cysteine + CMP + diphosphate + H+
Reaction: cys + D-4'-phosphopantothenate + CTP → diphosphate + R-4'-phosphopantothenoyl-L-cysteine + H+ + CMP
Location: cytosol
Catalyst: Phosphopantothenate--cysteine ligase (PPCS) (EC 6.3.2.5)
Followed by: step 2

(2) R-4'-phosphopantothenoyl-L-cysteine + H+ → 4'-phosphopantetheine + CO2
Reaction: R-4'-phosphopantothenoyl-L-cysteine + H+ → 4'-phosphopantetheine + CO2
Location: cytosol
Catalyst: CoaC (PPCDC) (EC 4.1.1.36)
Followed by: step 3

(3) 4'-phosphopantetheine + ATP + H+ → dephospho-CoA + diphosphate
Reaction: ATP + H+ + 4'-phosphopantetheine → diphosphate + dephospho-CoA
Location: cytosol
Catalyst: DPCK (COASY) (EC 2.7.7.3)
Followed by: step 4

(4) dephospho-CoA + ATP → ADP + coenzyme A + H+
Reaction: ATP + dephospho-CoA → coenzyme A + H+ + ADP
Location: cytosol
Catalyst: DPCK (COASY) (EC 2.7.1.24)

Participating genes (3): COASY, PPCDC, PPCS